Relations of Homo sapiens N(omega)-(ADP-D-ribosyl)-L-arginine in HumanCyc, through Pathway Commons
These relations were computed from reaction records, so a cited paper may support only one of the underlying steps.

N(omega)-(ADP-D-ribosyl)-L-arginine is used to produce ADP-D-ribose(2-); L-argininium(1+).